Pathway figure: Phosphate Flow between Hybrid Histidine Kinases CheA3 and CheS3 Controls Rhodospirillum centenum Cyst Formation
Paper: Phosphate Flow between Hybrid Histidine Kinases CheA3 and CheS3 Controls Rhodospirillum centenum Cyst Formation. Kuang He, et al. PLoS Genet. 2013 Dec;9(12):e1004002. PMC3868531, F6

Caption: (A) In the absence of unknown signals, CheA3 is deactivated; CheS3 autophosphorylates and transfers phosphates to its cognate response regulator CheY3; activated CheY3 then interacts with downstream components to repress cyst formation. (B) In the presence of an unknown signal (denoted by a red star), CheA3 autophosphorylation is activated; His-phosphorylated CheA3 constantly transfers the phosphates to its C-terminal REC domain, which serves as a phosphate sink. CheA3∼P also phosphorylates the REC1 domain of CheS3, inhibiting CheS3 kinase activity and CheY3 remains unphosphorylated. Cyst formation is therefore derepressed without activated CheY3. The thickness of the arrows represents the level of phosphate flow.
